Kinetic measurements of one enzymatic reaction
Homo sapiens: fructose-bisphosphate aldolase (EC 4.1.2.13), ALDOB (P05062). Source: The purification and properties of human liver ketohexokinase. A role for ketohexokinase and fructose-bisphosphate aldolase in the metabolic production of oxalate from xylitol (PMID 2996495).
  forward direction; tissue liver; rate law Michaelis-Menten; pH 7.4, 37 °C; Vmax 1.133e-07 ± 1.017e-07 mol s^-1 g^-1, Km(D-Xylulose 1-phosphate) 1.6e-05 M

Reaction: D-Xylulose 1-phosphate <-> Glycerone phosphate + Glycolaldehyde (SABIO-RK)
MetaNetX Reaction: MNXR133850